Caption: Generalized biosynthetic pathway of pyrrolidine-2-one decalin-containing metabolites produced by the coordinated action of a polyketide synthase (blue)-nonribosomal synthetase (orange) hybrid enzyme, a stand-alone enoyl reductase (ER, blue) and a Diels–Alderase (green)
Paper: Recent advances in the chemo-biological characterization of decalin natural products and unraveling of the workings of Diels–Alderases. Kenji Watanabe, et al. Fungal Biol Biotechnol. 2022;9:9. PMC9055775, F7
Pathway figure: Recent advances in the chemo-biological characterization of decalin natural products and unraveling of the workings of Diels–Alderases
